1-deoxy-D-xylulose 5-phosphate biosynthesis in Vibrio vulnificus (strain CMCP6)

Class: Metabolic intermediate biosynthesis

Sub-pathway: 1-deoxy-D-xylulose 5-phosphate from D-glyceraldehyde 3-phosphate and pyruvate
Step 1 of 1: 1-deoxy-D-xylulose-5-phosphate synthase, gene dxs (VV1_0315), UniProt Q8DFA3, EC 2.2.1.7
  D-glyceraldehyde 3-phosphate + pyruvate + H(+) = 1-deoxy-D-xylulose 5-phosphate + CO2 [RHEA:12605]
  Cofactors: Mg(2+), thiamine diphosphate
  Function: Catalyzes the acyloin condensation reaction between C atoms 2 and 3 of pyruvate and glyceraldehyde 3-phosphate to yield 1-deoxy-D-xylulose-5-phosphate (DXP).
  Evidence for the pathway: by sequence model
